Pathway: lactose degradation
Organism: Staphylococcus aureus (strain MW2)

Class: Carbohydrate metabolism

Sub-pathway: D-galactose 6-phosphate and beta-D-glucose from lactose 6-phosphate
Step 1 of 1: 6-phospho-beta-galactosidase, gene lacG (MW2115), UniProt P67769, EC 3.2.1.85
  a 6-phospho-beta-D-galactoside + H2O = D-galactose 6-phosphate + an alcohol [RHEA:24568]
  Evidence for the pathway: by sequence model
